Prkaca: innate immunity interactions
Curated in InnateDB. Organism: Mus musculus.

- Phosphorylation of PAK1 by Prkaca (phosphorylation; Prkaca as enzyme, PAK1 as enzyme target). protein kinase assay, PMID 10980699
- Prkaca physically interacts with Raf1 (physical interaction). coimmunoprecipitation, fibroblast, PMID 12801936